Candidate Homo sapiens genes, from OCR of the figure and alias matching: RAP2A, CYLD, SUZ12, PITPNA, USP47, HRAS, TP53, COMT, HSCB, BSCL2, C3AR1, SHMT2, STAM, CTH, GPR35, POLI, MVK, SEC31A, CDC27, ALDOC, CREB3, VCP, RIC3, RNF139, MVD, GSR, UBC, NANS, NAMPT

Caption: Network construction of PPIs involving the cholesterol synthesis enzymes. Legend: target enzymes, unique and common protein partners are shown in red diamonds, blue ellipses and blue rectangles, respectively. Edges, connecting enzymes through common protein partners, are highlighted in bold.
Paper: Enzymes in the Cholesterol Synthesis Pathway: Interactomics in the Cancer Context. Pavel Ershov, et al. Biomedicines. 2021 Aug;9(8):895. PMC8389681, F4
Pathway figure: Enzymes in the Cholesterol Synthesis Pathway: Interactomics in the Cancer Context
